# Dephosphorylated mitogen-activated protein kinase SLT2/MPK1 (Mitogen-activated protein kinase SLT2/MPK1, SLT2, UniProt Q00772)

Organism: Saccharomyces cerevisiae S288C
EC: 2.7.11.24

## Function
Serine/threonine protein kinase involved in a signal transduction pathway that plays a role in yeast cell morphogenesis and cell growth. This pathway seems to start by SMP3; then involve the kinase PKC1 that may act the BCK1 kinase that then phosphorylates MKK1 and MKK2 which themselves phosphorylate the SLT2/MPK1 kinase which itself then phosphorylates and activates the transcription factor RLM1. Directly phosphorylates BCY1 upon TOR complex 1 (TORC1) inhibition. - UniProt

## Regulation
Dual-specificity protein phosphatase SDP1 inhibits (-) Dephosphorylated mitogen-activated protein kinase SLT2/MPK1
Tyrosine-protein phosphatase 2 inhibits (-) Dephosphorylated mitogen-activated protein kinase SLT2/MPK1
Tyrosine-protein phosphatase 3 inhibits (-) Dephosphorylated mitogen-activated protein kinase SLT2/MPK1
Tyrosine-protein phosphatase MSG5 inhibits (-) Dephosphorylated mitogen-activated protein kinase SLT2/MPK1